Organism: Bacillus anthracis (strain A0248)

Sub-pathway: L-methionine from L-homocysteine (MetE route)
Step 1 of 1: 5-methyltetrahydropteroyltriglutamate--homocysteine methyltransferase, gene metE (BAA_4241), UniProt C3P710, EC 2.1.1.14
  5-methyltetrahydropteroyltri-L-glutamate + L-homocysteine = tetrahydropteroyltri-L-glutamate + L-methionine [RHEA:21196]
  Cofactors: Zn(2+)
  Evidence for the pathway: by sequence model

Sub-pathway: O-acetyl-L-homoserine from L-homoserine
Step 1 of 1: Homoserine O-acetyltransferase, gene metAA (BAA_5682), UniProt C3P2G5, EC 2.3.1.31
  L-homoserine + acetyl-CoA = O-acetyl-L-homoserine + CoA [RHEA:13701]
  Location: Cytoplasm
  Evidence for the pathway: by sequence model

Pathway: L-methionine biosynthesis via de novo pathway (amino-acid biosynthesis) in Bacillus anthracis (strain A0248).
